superpathway of adenosine nucleotides de novo biosynthesis II

Organism: Escherichia coli K-12 MG1655
Source: EcoCyc 27.1

Identifier: PWY-6126
Pathway class: Purine Nucleotides De Novo Biosynthesis
Part of: superpathway of purine nucleotides de novo biosynthesis II
Sub-pathways: adenosine deoxyribonucleotides de novo biosynthesis II; adenosine ribonucleotides de novo biosynthesis
Linked pathways: IMP -> Inosine-5'-phosphate Biosynthesis
Evidence: experimental

Summary:
General Background

De novo biosynthesis of purines starts with the synthesis of IMP which can be converted to all other purines. In E. coli IMP is synthesized in a total of 11 enzymatic reactions in which the purine ring is formed by stepwise addition of small molecules to 5-phospho-α-D-ribose-1-phosphate (PRPP). The first five reactions are shown in pathways 5-aminoimidazole ribonucleotide biosynthesis I and 5-aminoimidazole ribonucleotide biosynthesis II which illustrate the alternative use of two phosphoribosylglycinamide formyltransferases encoded by purN and purT. The last six reactions leading to IMP are shown in pathway inosine-5'-phosphate biosynthesis I. IMP can then be converted to guanosine nucleotides as shown in pathway superpathway of guanosine nucleotides de novo biosynthesis II, or adenosine nucleotides as shown in this pathway.

About This Pathway

IMP is converted to adenylo-succinate by the enzyme adenylosuccinate synthetase (PurA) and the latter compound is converted to the first adenosine nucleotide, AMP, by the adenylosuccinate lyase activity of PurB.

AMP is then converted to ADP and subsequently to ATP. The AMP to ADP conversion is catalyzed by adenylate kinase, a specific nucleoside monophosphate kinase. Numerous reactions can convert ADP to ATP and they can be found in multiple pathways including fueling pathways such as anaerobic respiration, TCA-aerobic respiration, fermentation, and glycolysis. However, a major source for this conversion is the ATP synthase / thiamin triphosphate synthase complex, which is membrane bound and utilizes a proton gradient across membranes to phosphorylate ADP. This is the reaction depicted in this pathway.

ADP can also be converted to the deoxy form dADP by either ribonucleoside-diphosphate reductase 1 (NrdAB) or ribonucleoside-diphosphate reductase 2 (NrdEF). dADP is converted to dATP by nucleoside diphosphate kinase (Ndk). Under strictly anaerobic conditions, the ATP reductase activity of the class III ribonucleotide reductase NrdD can convert ATP to its deoxy form.

In bacteria, genetic studies have indicated that the majority of de novo purine biosynthetic genes are unlinked, but may act as a single unit of regulation controlled by the PurR repressor protein [PMID 2404765].

Review: Jensen, K.F., G. Dandanell, B. Hove-Jensen, and M. Willemoes (2008) "Nucleotides, Nucleosides and Nucleobases" EcoSal 3.6.2

Reaction steps:
[adenosine ribonucleotides de novo biosynthesis]
1. L-aspartate + IMP + GTP => 2 H+ + adenylo-succinate + phosphate + GDP (EC 6.3.4.4; ADENYLOSUCCINATE-SYNTHASE-RXN)
   enzyme: adenylosuccinate synthetase, encoded by purA (b4177); cofactors: Mg2+; inhibited by Zn2+, ppGpp (competitive), ppGp (competitive); Km GTP 11 µM, GTP 22 µM, GTP 26 µM, GTP 38 µM, GTP 53.5 µM, GTP 190 µM, IMP 20 µM, IMP 21 µM, IMP 24 µM, IMP 27.8 µM, IMP 28 µM, IMP 47 µM, IMP 54 µM, IMP 59.6 µM, IMP 66 µM, IMP 70 µM, L-aspartate 10 µM, L-aspartate 230 µM, L-aspartate 191 µM, IMP 24.3 µM, GTP 22.1 µM; kcat GTP 0.096 /s, GTP 0.96 /s, GTP 1.4 /s, GTP 1.59 /s, GTP 2.94 /s, IMP 1 /s; evidence: experimental, PMID 6117328, 3038024, 2108156, 2061308, 1733940, 8179335, 7929056, 7768911, 7797548, 9202000, 16981730. Note: Early kinetic and enzyme inhibition studies were done with enzyme purified from E. coli B, e.g. [PMID 14002128, 4896485, 372184]. Nuclotides such as GDP, GMP, AMP, and dGMP act as competitive inhibitors with respect to GTP, but non-competitive inhibition with IMP and aspartate. In contrast, adenylosuccinate was a competitive inhibitor with respect to IMP.  Inhibition by ppGpp and ppGp is noncompetitive with respect to GTP and competitive with respect to IMP [PMID 6117328].
2. adenylo-succinate => fumarate + AMP (EC 4.3.2.2; AMPSYN-RXN)
   enzyme: adenylosuccinate lyase, encoded by purB (b1131); Km adenylo-succinate 3.7 µM; evidence: experimental, PMID 8969519
3. AMP + ATP <=> 2 ADP (EC 2.7.4.3; ADENYL-KIN-RXN)
   enzyme: adenylate kinase, encoded by adk (b0474); cofactors: Mg2+; activated by Mg2+; inhibited by PTSH-PHOSPHORYLATED (allosteric), 5',5'''-diadenosine pentaphosphate, Bz2ATP (competitive); Km AMP 46.8 µM, ATP 63 µM, AMP 38 µM, ATP 46 µM, ADP 92 µM; kcat ATP 360 /s; evidence: experimental, PMID 6259132, 6311616, 6313692, 6086608, 3016722, 3027060, 2844237, 2542263, 2223775, 2223776, 1748642, 8955362, 19029291, 22963267, 28634232, 28715177, 31097595. Note: The enzyme was first purified from E. coli B [PMID 4570468, 231655, 6277367].   AMP was thought to competitively inhibit adenylate kinase activity [PMID 8955362], but later experiments showed that the effect was due to activation by Mg2+, which is required to bind before AMP [PMID 19029291].
[adenosine deoxyribonucleotides de novo biosynthesis II]
4. ADP + a reduced thioredoxin => dADP + an oxidized thioredoxin + H2O (EC 1.17.4.1; ADPREDUCT-RXN)
   enzyme: ADP reductase, encoded by nrdB (b2235) + nrdA (b2234); evidence: experimental, PMID 357894. Note: Glutaredoxin may substitute for thioredoxin in the reaction.  The reduction of ADP by purified enzyme from Escherichia coli strain KK546 has been shown using a coupled spectrophotometric assay in which the oxidation of NADPH was measured [PMID 357894].
5. ADP + a reduced NrdH glutaredoxin-like protein => dADP + an oxidized NrdH glutaredoxin-like protein + H2O (EC 1.17.4.1; RXN0-747)
   enzyme: 2'-deoxyadenosine 5'-diphosphate:oxidized NrdH glutaredoxin-like protein oxidoreductase, encoded by nrdF (b2676) + nrdE (b2675); evidence: computational, experimental, PMID 7809142, 16771665
6. dADP + ATP => dATP + ADP (EC 2.7.4.6; DADPKIN-RXN)
   enzyme: dADP kinase, encoded by ndk (b2518); evidence: computational, PMID 4364654. Note: This reaction was demonstrated using enzyme purified from Salmonella enterica serovar Typhimurium (Salmonella typhimurium) [PMID 4364654].
   follows step 4
7. formate + ATP + H+ => CO2 + dATP + H2O (EC 1.1.98.6; RXN0-745)
   enzyme: ATP reductase, encoded by nrdD (b4238); activated by dGTP; inhibited by dATP, dTTP; Km ATP 4000 µM; evidence: experimental, PMID 7929317

Genes (12): purA, purB, adk, nrdB, nrdA, nrdF, nrdE, ndk, nrdD, trxC, trxA, nrdH
